Regulon: BH1250 regulon
Organism: Anoxybacillus flavithermus WK1
Source: RegPrecise 3
Regulator type: Transcription factor
Regulation mode: repressor
Size: 5 genes in 1 operons
Method: comparative genomics reconstruction; positions are relative to the first gene's start codon
Biological process: Sugar utilization
Regulator family: LacI
Regulator locus tag: Aflv_2275
Regulog: BH1250 - Bacillales

Regulated operons:
- BH1250-BH1244-BH1245-BH1246-BH2903. Site: ATATGAAAACGATTTCATTC at -56 (score 6.3). Genes: BH1250 (Aflv_2275): Predicted sugar utilization transcriptional regulator, LacI family; BH1244 (Aflv_2274): Predicted sugar ABC transporter, substrate-binding protein; BH1245 (Aflv_2273): Predicted sugar ABC transporter, permease protein 1; BH1246 (Aflv_2272): Predicted sugar ABC transporter, permease protein 2; BH2903 (Aflv_2271): Oligo-1,6-glucosidase (EC 3.2.1.10).
